MNXR170203: all-trans-pentaprenyl-diphosphate diphosphate-lyase (cyclizing, sesterfisherol-forming)

Reaction: diphosphate + sesterfisherol = (2E,6E,10E,14E)-geranylfarnesyl diphosphate + H2O
Mass and charge balanced.
Compounds:
- diphosphate (MNXM11; chebi:33019), HO7P2, charge -3, SMILES [H]OP(=O)([O-])OP(=O)([O-])[O-]
- sesterfisherol (MNXM745402; chebi:138046), C25H42O, charge 0, SMILES C/C1=C2\CC[C@@H](C)[C@@H]2CC[C@H](C)[C@H]2C[C@@]3(C)CC[C@H](C(C)C)[C@@H]3C[C@]12O
- (2E,6E,10E,14E)-geranylfarnesyl diphosphate (MNXM732668; chebi:57907), C25H41O7P2, charge -3, SMILES CC(C)=CCC/C(C)=C/CC/C(C)=C/CC/C(C)=C/CC/C(C)=C/COP(=O)([O-])OP(=O)([O-])[O-]
- H2O (WATER; mnx:WATER), H2O, charge 0, SMILES [H]O[H]
EC numbers: 4.2.3.176 (sesterfisherol synthase)

The same reaction in each source database:
- KEGG R11841 (all-trans-pentaprenyl-diphosphate diphosphate-lyase (cyclizing, sesterfisherol-forming)): all-trans-Pentaprenyl diphosphate + H2O <=> Sesterfisherol + Diphosphate
- MetaCyc RXN-18855: all-trans-pentaprenyl diphosphate + H2O => sesterfisherol + diphosphate
- Rhea 54068: (2E,6E,10E,14E)-geranylfarnesyl diphosphate + H2O = sesterfisherol + diphosphate
- ModelSEED rxn47785: H2O + pendp = PPi + H+ + sesterfisherol
